MNXR203864: reaction in the MetaNetX namespace

Reaction: S-adenosyl-L-homocysteine + 31-DMT or M-II, 31-O-desmethyl tacrolimus + H(+) = S-adenosyl-L-methionine + 13,31-O-Didesmethyl-tacrolimus
Mass and charge balanced.
Compounds:
- S-adenosyl-L-homocysteine (MNXM1102167; chebi:57856), C14H20N6O5S, charge 0, SMILES NC1=NC=NC2=C1N=CN2[C@@H]1O[C@H](CSCC[C@H]([NH3+])C(=O)[O-])[C@@H](O)[C@H]1O
- 31-DMT or M-II, 31-O-desmethyl tacrolimus (MNXM1560264; vmhM:31dmt), C43H67NO12, charge 0, SMILES C=CCC1/C=C(/C)CC(C)CC(OC)C2OC(O)(C(=O)C(=O)N3CCCCC3C(=O)OC(/C(C)=C/C3CCC(O)C(O)C3)C(C)C(O)CC1=O)C(C)CC2OC
- H(+) (MNXM1; mnx:PROTON), H, charge 1, SMILES [H+]
- S-adenosyl-L-methionine (MNXM1363767; chebi:59789), C15H23N6O5S, charge 1, SMILES C[S+](CC[C@H]([NH3+])C(=O)[O-])C[C@H]1O[C@@H](N2C=NC3=C2N=CN=C3N)[C@H](O)[C@@H]1O
- 13,31-O-Didesmethyl-tacrolimus (MNXM744402; biggM:1331tacr), C42H65NO12, charge 0, SMILES C=CCC1C=C(C)CC(C)CC(OC)C(O)C2CC(C)C(O)(O2)C(=O)C(=O)N2CCCCC2C(=O)OC(C(C)=CC2CCC(O)C(O)C2)C(C)C(O)CC1=O

The same reaction in each source database:
- VMH 1331TACRhr: S-Adenosyl-L-homocysteine + h + 31-DMT or M-II, 31-O-desmethyl tacrolimus => S-Adenosyl-L-methionine + 13,31-O-Didesmethyl-tacrolimus
